Dichloroacetic Acid
Homo sapiens, Comparative Toxicogenomics Database, MeSH D003999

Dichloroacetic Acid results in decreased expression of mRNA:
- CCN2, CRIM1, DAB2, EPCAM, FLNA, HMMR, KLF4, PHGDH, PROM1, TGFB2, TSPAN33 (PMID 33405312)

Dichloroacetic Acid results in decreased expression of protein:
- EPCAM, KLF4, PROM1, VIM (PMID 33405312)
- PKM (PMID 31654802)

Dichloroacetic Acid results in increased expression of mRNA:
- CXCR2, CXCR3 (PMID 20426967)

Dichloroacetic Acid results in increased expression of protein:
- CDH1 (PMID 33405312)

Dichloroacetic Acid results in decreased activity of protein:
- GSTZ1 (PMID 12119007)

Dichloroacetic Acid results in decreased activity of protein polymorphism:
- GSTZ1 (PMID 12119007)

Dichloroacetic Acid results in decreased phosphorylation of protein:
- PDHA1 (PMID 25630799)

Dichloroacetic Acid results in increased activity of protein:
- PPARA (PMID 10581215)

Dichloroacetic Acid affects the localization of protein:
- YAP1 (PMID 33405312)

Interactions in context:
- Dichloroacetic Acid affects the expression of and results in increased cleavage of CASP3 protein (PMID 25630799)
- Dichloroacetic Acid inhibits the reaction [lipopolysaccharide, E coli O55-B5 results in increased secretion of CCL3 protein] (PMID 36416909)
- Dichloroacetic Acid inhibits the reaction [lipopolysaccharide, E coli O55-B5 results in increased secretion of CXCL8 protein] (PMID 36416909)
- XMU-MP-1 inhibits the reaction [Dichloroacetic Acid results in decreased expression of EPCAM mRNA] (PMID 33405312)
- XMU-MP-1 inhibits the reaction [Dichloroacetic Acid results in decreased expression of EPCAM protein] (PMID 33405312)
- YAP1 protein mutant form inhibits the reaction [Dichloroacetic Acid results in decreased expression of EPCAM mRNA] (PMID 33405312)
- YAP1 protein mutant form inhibits the reaction [Dichloroacetic Acid results in decreased expression of EPCAM protein] (PMID 33405312)
- GRPR mutant form results in increased susceptibility to Dichloroacetic Acid (PMID 25630799)
- Bromides inhibits the reaction [Dichloroacetic Acid results in decreased activity of GSTZ1 protein] (PMID 24632415)
- Chlorides inhibits the reaction [Dichloroacetic Acid results in decreased activity of GSTZ1 protein] (PMID 24632415)
- GSTZ1 protein binds to and affects the metabolism of Dichloroacetic Acid (PMID 12437329)
- GSTZ1 protein SNP results in increased metabolism of Dichloroacetic Acid (PMID 10739172)
- Iodides inhibits the reaction [Dichloroacetic Acid results in decreased activity of GSTZ1 protein] (PMID 24632415)
- Sulfites inhibits the reaction [Dichloroacetic Acid results in decreased activity of GSTZ1 protein] (PMID 24632415)
- [Dichloroacetic Acid co-treated with Tetradecanoylphorbol Acetate co-treated with Ionomycin] results in increased expression of IFNG mRNA (PMID 26343699)
- [Dichloroacetic Acid co-treated with Tetradecanoylphorbol Acetate co-treated with Ionomycin] results in increased expression of IL2 mRNA (PMID 26343699)
- [Dichloroacetic Acid co-treated with Tetradecanoylphorbol Acetate co-treated with Ionomycin] results in increased expression of IL2 protein (PMID 26343699)
- [Dichloroacetic Acid co-treated with Tetradecanoylphorbol Acetate co-treated with Ionomycin] results in increased expression of IL2RA protein (PMID 26343699)
- XMU-MP-1 inhibits the reaction [Dichloroacetic Acid results in decreased expression of KLF4 mRNA] (PMID 33405312)
- XMU-MP-1 inhibits the reaction [Dichloroacetic Acid results in decreased expression of KLF4 protein] (PMID 33405312)
- YAP1 protein mutant form inhibits the reaction [Dichloroacetic Acid results in decreased expression of KLF4 mRNA] (PMID 33405312)
- YAP1 protein mutant form inhibits the reaction [Dichloroacetic Acid results in decreased expression of KLF4 protein] (PMID 33405312)
- Dichloroacetic Acid results in increased expression of and results in increased cleavage of PARP1 protein (PMID 25630799)
- Glucose inhibits the reaction [Dichloroacetic Acid results in decreased phosphorylation of PDHA1 protein] (PMID 31654802)
- XMU-MP-1 inhibits the reaction [Dichloroacetic Acid results in decreased expression of PROM1 mRNA] (PMID 33405312)
- XMU-MP-1 inhibits the reaction [Dichloroacetic Acid results in decreased expression of PROM1 protein] (PMID 33405312)
- YAP1 protein mutant form inhibits the reaction [Dichloroacetic Acid results in decreased expression of PROM1 mRNA] (PMID 33405312)
- YAP1 protein mutant form inhibits the reaction [Dichloroacetic Acid results in decreased expression of PROM1 protein] (PMID 33405312)
- Dichloroacetic Acid inhibits the reaction [lipopolysaccharide, E coli O55-B5 results in increased secretion of TNF protein] (PMID 36416909)

Effects on cell and tissue processes:
- Dichloroacetic Acid results in increased acetyl-CoA biosynthetic process, in Hep G2 Cells (PMID 31654802)
- Dichloroacetic Acid results in decreased alcohol dehydrogenase (NAD+) activity, in Liver, Cell Line, Tumor (PMID 33405312)
- XMU-MP-1 inhibits the reaction [Dichloroacetic Acid results in decreased alcohol dehydrogenase (NAD+) activity], in Liver, Cell Line, Tumor (PMID 33405312)
- YAP1 protein mutant form inhibits the reaction [Dichloroacetic Acid results in decreased alcohol dehydrogenase (NAD+) activity], in Liver, Cell Line, Tumor (PMID 33405312)
- Dichloroacetic Acid inhibits the reaction [butylbenzyl phthalate results in increased ATP biosynthetic process], in U937 Cells (PMID 31629899)
- Dichloroacetic Acid results in decreased cell chemotaxis, in Liver, Cell Line, Tumor (PMID 33405312)
- [Dichloroacetic Acid co-treated with Tetradecanoylphorbol Acetate co-treated with Ionomycin] results in increased cell death, in Jurkat Cells (PMID 26343699)
- Dichloroacetic Acid results in decreased cell migration, in Liver, Cell Line, Tumor (PMID 33405312)
- Dichloroacetic Acid promotes the reaction [GRPR mutant form results in decreased cell population proliferation], in Neurons, Cell Line, Tumor (PMID 25630799)
- Dichloroacetic Acid results in decreased cell population proliferation, in Neurons, Cell Line, Tumor (PMID 25630799)
- Dichloroacetic Acid inhibits the reaction [butylbenzyl phthalate results in increased cellular metabolic process], in U937 Cells (PMID 31629899)
- Dichloroacetic Acid inhibits the reaction [butylbenzyl phthalate results in increased cellular metabolic process], in Blood, Cell Line, Tumor (PMID 31629899)
- Dichloroacetic Acid inhibits the reaction [butylbenzyl phthalate results in increased glucose catabolic process], in U937 Cells (PMID 31629899)
- Dichloroacetic Acid inhibits the reaction [butylbenzyl phthalate results in increased lactate biosynthetic process], in U937 Cells (PMID 31629899)
- Acetylcysteine inhibits the reaction [Dichloroacetic Acid promotes the reaction [phenylarsonous acid analog results in increased positive regulation of apoptotic process]], in Mammary Glands, Human, Cell Line, Tumor (PMID 25482950)
- Dichloroacetic Acid promotes the reaction [phenylarsonous acid analog results in increased positive regulation of apoptotic process], in Mammary Glands, Human, Cell Line, Tumor (PMID 25482950)
- Dichloroacetic Acid promotes the reaction [phenylarsonous acid analog results in increased positive regulation of apoptotic process], in Prostate, Cell Line, Tumor (PMID 25482950)
- [phenylarsonous acid analog co-treated with Dichloroacetic Acid] results in increased positive regulation of cell death, in Mammary Glands, Human, Cell Line, Tumor (PMID 25482950)
- [phenylarsonous acid analog co-treated with Dichloroacetic Acid] results in increased positive regulation of cell death, in Colon, Cell Line, Tumor (PMID 25482950)
- [phenylarsonous acid analog co-treated with Dichloroacetic Acid] results in increased positive regulation of cell death, in Prostate, Cell Line, Tumor (PMID 25482950)
- Dichloroacetic Acid results in decreased positive regulation of mitochondrial membrane potential, in Mammary Glands, Human, Cell Line, Tumor (PMID 25482950)
- Acetylcysteine inhibits the reaction [Dichloroacetic Acid results in increased positive regulation of reactive oxygen species biosynthetic process], in Mammary Glands, Human, Cell Line, Tumor (PMID 25482950)
- Dichloroacetic Acid results in increased positive regulation of reactive oxygen species biosynthetic process, in Mammary Glands, Human, Cell Line, Tumor (PMID 25482950)
- Dichloroacetic Acid affects protein export from nucleus, in Liver, Cell Line, Tumor (PMID 33405312)
- [Dichloroacetic Acid affects protein export from nucleus] which results in increased export of YAP1 protein, in Liver, Cell Line, Tumor (PMID 33405312)
- Dichloroacetic Acid affects regulation of NADP metabolic process, in Mammary Glands, Human, Cell Line, Tumor (PMID 25482950)
